Regulator: LILRB4 (leukocyte immunoglobulin like receptor B4)
Species: Homo sapiens
Database: CollecTRI2
Regulator class: other regulator or complex
Content: signed links from curated resources and from text mining of abstracts (ExTRI2); counts in brackets are statements of an increase or a decrease

Repressed targets (1):
- VMP1 (vacuole membrane protein 1): GOA; PMID 22387553
